Curated chemical-gene interactions, Comparative Toxicogenomics Database
Organism: Homo sapiens

The compound results in decreased activity of protein:
- CES1, CES2 (PMID 23123248)

Interactions in context:
- the compound inhibits the reaction [AADAC protein results in decreased acetylation of Rifabutin] (PMID 21856291)
- the compound inhibits the reaction [AADAC protein results in decreased acetylation of Rifampin] (PMID 21856291)
- the compound inhibits the reaction [AADAC protein results in decreased acetylation of rifapentine] (PMID 21856291)
- the compound inhibits the reaction [ALB protein results in increased hydrolysis of Carbaryl] (PMID 27665777)
- the compound inhibits the reaction [ALB protein results in increased hydrolysis of Methiocarb] (PMID 27665777)

Effects on cell and tissue processes:
- the compound results in decreased chlorinated hydrocarbon catabolic process, in Microsomes, Liver (PMID 28647665)
- [the compound results in decreased chlorinated hydrocarbon catabolic process] which results in decreased hydrolysis of Fluorescent Dyes, in Microsomes, Liver (PMID 28647665)

Compound: bis(4-nitrophenyl)phosphate (MeSH C002887)
